MNXR201250: acetyl-CoA:6-diazo-5-oxo-L-norleucine Nalpha-acetyltransferase

Reaction: acetyl-CoA + 6-diazo-5-oxo-L-norleucine = H(+) + N(alpha)-acetyl-6-diazo-5-oxo-L-norleucine + CoA
Mass and charge balanced.
Compounds:
- acetyl-CoA (MNXM1104266; chebi:57288), C23H34N7O17P3S, charge -4, SMILES CC(=O)SCCNC(=O)CCNC(=O)[C@H](O)C(C)(C)COP(=O)([O-])OP(=O)([O-])OC[C@H]1O[C@@H](N2C=NC3=C2N=CN=C3N)[C@H](O)[C@@H]1OP(=O)([O-])[O-]
- 6-diazo-5-oxo-L-norleucine (MNXM1364093; chebi:183231), C6H9N3O3, charge 0, SMILES [N-]=[N+]=CC(=O)CC[C@H]([NH3+])C(=O)[O-]
- H(+) (MNXM1; mnx:PROTON), H, charge 1, SMILES [H+]
- N(alpha)-acetyl-6-diazo-5-oxo-L-norleucine (MNXM51670; chebi:183232), C8H10N3O4, charge -1, SMILES CC(=O)N[C@@H](CCC(=O)C=[N+]=[N-])C(=O)[O-]
- CoA (MNXM727276; chebi:57287), C21H32N7O16P3S, charge -4, SMILES CC(C)(COP(=O)([O-])OP(=O)([O-])OC[C@H]1O[C@@H](N2C=NC3=C2N=CN=C3N)[C@H](O)[C@@H]1OP(=O)([O-])[O-])[C@@H](O)C(=O)NCCC(=O)NCCS
EC numbers: 2.3.1.307 (6-diazo-5-oxo-L-norleucine N(alpha)-acetyltranferase)

The same reaction in each source database:
- KEGG R12932 (acetyl-CoA:6-diazo-5-oxo-L-norleucine Nalpha-acetyltransferase): Acetyl-CoA + 6-Diazo-5-oxo-L-norleucine <=> CoA + N-Acetyl-6-diazo-5-oxo-L-norleucine
- MetaCyc RXN-22523: acetyl-CoA + 6-diazo-5-oxo-L-norleucine => N-acetyl-6-diazo-5-oxo-L-norleucine + coenzyme A + H+
- Rhea 69364: 6-diazo-5-oxo-L-norleucine + acetyl-CoA = N(alpha)-acetyl-6-diazo-5-oxo-L-norleucine + CoA + H(+)
